MNXR166254: (2R,3S)-2-alkyl-3-hydroxyalkanoate ligase (beta-lactone,AMP-forming)

Reaction: diphosphate + AMP + a cis-3-alkyl-4-alkyloxetan-2-one = ATP + a (2R,3S)-2-alkyl-3-hydroxyalkanoate
Mass and charge balanced.
Compounds:
- diphosphate (MNXM11; chebi:33019), HO7P2, charge -3, SMILES [H]OP(=O)([O-])OP(=O)([O-])[O-]
- AMP (MNXM728294; chebi:456215), C10H12N5O7P, charge -2, SMILES NC1=NC=NC2=C1N=CN2[C@@H]1O[C@H](COP(=O)([O-])[O-])[C@@H](O)[C@H]1O
- a cis-3-alkyl-4-alkyloxetan-2-one (MNXM742212; chebi:138483), C3H2O2*2, charge 0, SMILES [*][C@@H]1OC(=O)[C@@H]1[*]
- ATP (MNXM3; chebi:30616), C10H12N5O13P3, charge -4, SMILES NC1=NC=NC2=C1N=CN2[C@@H]1O[C@H](COP(=O)([O-])OP(=O)([O-])OP(=O)([O-])[O-])[C@@H](O)[C@H]1O
- a (2R,3S)-2-alkyl-3-hydroxyalkanoate (MNXM742184; chebi:138340), C3H3O3*2, charge -1, SMILES [*][C@H](O)[C@@H]([*])C(=O)[O-]
EC numbers: 6.1.3.1 (olefin beta-lactone synthetase)

The same reaction in each source database:
- KEGG R11775 ((2R,3S)-2-alkyl-3-hydroxyalkanoate ligase (beta-lactone,AMP-forming)): (2R,3S)-2-Alkyl-3-hydroxyalkanoate + ATP <=> cis-3-Alkyl-4-alkyloxetan-2-one + AMP + Diphosphate
- Rhea 23060: a (2R,3S)-2-alkyl-3-hydroxyalkanoate + ATP = a cis-3-alkyl-4-alkyloxetan-2-one + AMP + diphosphate
